Organism: Shewanella putrefaciens CN-32
Source: RegPrecise 3
Regulator type: RNA regulatory element
Size: 1 genes in 1 operons
Method: comparative genomics reconstruction; positions are relative to the first gene's start codon

Regulated operons:
- ribB. Element: TGGCAACAGTGCTGA... at -229 (score 49.5). Genes: ribB (Sputcn32_0134): 3,4-dihydroxy-2-butanone 4-phosphate synthase.

Regulon: FMN regulon
Biological process: Riboflavin biosynthesis
Effector: Flavin mononucleotide
Regulator family: RF00050
Regulog: FMN - Shewanellaceae
